A KEGG ortholog group

Name of this ortholog: U3 small nucleolar RNA-associated protein 16
KEGG ortholog K14770
Symbol: BUD21, UTP16

Genes in model organisms
Saccharomyces cerevisiae (budding yeast): BUD21
